MNXR183522: cyclo(L-tyrosyl-L-tyrosyl) synthase

Reaction: cyclo(L-tyrosyl-L-phenylalanyl) + TYR-tRNAs + a tRNAPhe = an L-phenylalanyl-[tRNAPhe] + an L-tyrosyl-[tRNATyr]
Not balanced or not checked.
Compounds:
- cyclo(L-tyrosyl-L-phenylalanyl) (MNXM104161; chebi:71611), C18H18N2O3, charge 0, SMILES O=C1N[C@@H](CC2=CC=C(O)C=C2)C(=O)N[C@H]1CC1=CC=CC=C1
- TYR-tRNAs (MNXM722333; seedM:cpd28243), C28H34N11O21P3*, charge -3, SMILES [*]OP(=O)([O-])OC[C@H]1O[C@@H](N2C=CC(N)=NC2=O)[C@H](O)[C@@H]1OP(=O)([O-])OC[C@H]1O[C@@H](N2C=CC(N)=NC2=O)[C@H](O)[C@@H]1OP(=O)([O-])OC[C@H]1O[C@@H](N2C=NC3=C(N)N=CN=C32)[C@H](O)[C@@H]1O
- a tRNAPhe (MNXM90753; metacycM:PHE-tRNAs), C28H34N11O21P3*, charge -3, SMILES [*]OP(=O)([O-])OC[C@H]1O[C@@H](N2C=CC(N)=NC2=O)[C@H](O)[C@@H]1OP(=O)([O-])OC[C@H]1O[C@@H](N2C=CC(N)=NC2=O)[C@H](O)[C@@H]1OP(=O)([O-])OC[C@H]1O[C@@H](N2C=NC3=C(N)N=CN=C32)[C@H](O)[C@@H]1O
- an L-phenylalanyl-[tRNAPhe] (MNXM162944; metacycM:Charged-PHE-tRNAs), C37H44N12O22P3*, charge -2, SMILES [*]OP(=O)([O-])OC[C@H]1O[C@@H](N2C=CC(N)=NC2=O)[C@H](O)[C@@H]1OP(=O)([O-])OC[C@H]1O[C@@H](N2C=CC(N)=NC2=O)[C@H](O)[C@@H]1OP(=O)([O-])OC[C@H]1O[C@@H](N2C=NC3=C(N)N=CN=C32)[C@H](OC(=O)[C@@H]([NH3+])CC2=CC=CC=C2)[C@@H]1O
- an L-tyrosyl-[tRNATyr] (MNXM16655; metacycM:Charged-TYR-tRNAs), C37H44N12O23P3*, charge -2, SMILES [*]OP(=O)([O-])OC[C@H]1O[C@@H](N2C=CC(N)=NC2=O)[C@H](O)[C@@H]1OP(=O)([O-])OC[C@H]1O[C@@H](N2C=CC(N)=NC2=O)[C@H](O)[C@@H]1OP(=O)([O-])OC[C@H]1O[C@@H](N2C=NC3=C(N)N=CN=C32)[C@H](OC(=O)[C@@H]([NH3+])CC2=CC=C(O)C=C2)[C@@H]1O
EC numbers: 2.3.2.21 (cyclo(L-tyrosyl-L-tyrosyl) synthase)

The same reaction in each source database:
- ModelSEED rxn40515: Charged-PHE-tRNAs + Charged-TYR-tRNAs = 2 H+ + PHE-tRNAs + TYR-tRNAs + cyclo(L-phenylalanyl-L-tyrosyl)
